SGTA
Organism: Homo sapiens
Identifier: O43765
Protein name: Small glutamine-rich tetratricopeptide repeat-containing protein alpha

Regulation collected from pathway and interaction resources:
- UBL4A (Ubiquitin-like protein 4A) activates SGTA [HINT, HuRI, IntAct, Lit-BM-17, SIGNOR; PMID 19615732, 23246001, 23533635, 25415308, 32296183, 25036637, 24424410]
- AR (Androgen receptor) regulates transcription of SGTA [HTRIdb; PMID 20610535]
- Phosphorylation at Ser305 by AKT2 [PhosphoSite]
- Binding partners, no direction known: ADIPOQ [HINT, HuRI, IntAct; PMID 25910212, 31515488, 32296183]; AGR3 [HuRI, IntAct; PMID 25416956, 32296183]; BAG2 [IntAct, Lit-BM-17; PMID 25036637]; BTC [HINT, HuRI, IntAct; PMID 25910212, 32296183]; C1QTNF1 [HPRD, IntAct, SPIKE; PMID 16189514, 25416956, 16713569]; C1QTNF6 [HuRI, IntAct; PMID 25416956, 32296183]; CD79B [HINT, IntAct; PMID 25910212, 25416956]; CD99L2 [HINT, HuRI, IntAct; PMID 26871637, 32296183]; CDH15 [HuRI, IntAct; PMID 25416956, 32296183]; COL1A2 [HINT, HuRI, IntAct; PMID 26871637, 25416956, 32296183]; CSF1 [HuRI, IntAct; PMID 25416956, 32296183]; EFEMP1 [HINT, HPRD, HuRI, IntAct, SPIKE; PMID 25910212, 26871637, 16189514, 25416956, 31515488, 32296183, 16713569]; EFEMP2 [HPRD, HuRI, IntAct, SPIKE; PMID 16189514, 25416956, 32296183, 16713569]; ERP27 [HuRI, IntAct; PMID 25416956, 31515488, 32296183]; EVA1B [HuRI, IntAct; PMID 25416956, 32296183]; F11R [HPRD, HuRI, IntAct, SPIKE; PMID 16189514, 21516116, 25416956, 32296183]; FKBP7 [HuRI, IntAct; PMID 25416956, 32296183]; FXYD7 [HuRI, IntAct; PMID 25416956, 32296183]; GAL [HuRI, IntAct; PMID 25416956, 32296183]; GIP [HuRI, IntAct; PMID 25416956, 32296183]; GPX7 [HPRD, HuRI, IntAct, SPIKE; PMID 16189514, 32296183, 16713569]; GRN [HINT, IntAct; PMID 25910212, 25416956, 31515488]; GYPA [HINT, HuRI, IntAct; PMID 25910212, 32296183]; HSP90AA1 [HINT, KEGG, Lit-BM-17, SPIKE; PMID 12482202, 24753260, 16189514]; HSPA13 [HuRI, IntAct; PMID 25416956, 32296183]; HSPA4 [HINT, Lit-BM-17; PMID 12482202, 24753260, 16777091]; HSPA8 [HINT, Lit-BM-17; PMID 10567422, 35271311, 16777091, 21988832, 23246001]; IGLC1 [HPRD, SPIKE; PMID 16189514, 16713569]; IRF3 [InnateDB, Lit-BM-17; PMID 21988832]; IRF5 [InnateDB, Lit-BM-17; PMID 21988832]
- Binding partners, no direction known: KASH5 [HuRI, IntAct; PMID 25416956, 27107012, 32296183]; LAIR2 [HuRI, IntAct; PMID 25416956, 32296183]; MYDGF [HuRI, IntAct; PMID 25416956, 32296183]; NAXD [HuRI, IntAct; PMID 21516116, 25416956, 32296183]; NME3 [HPRD, HuRI, IntAct, SPIKE; PMID 16189514, 25416956, 32296183, 16713569]; PFN2 [HPRD, SPIKE; PMID 16169070]; PPIB [HuRI, IntAct; PMID 25416956, 32296183]; PPIC [HuRI, IntAct; PMID 25416956, 32296183]; PRAP1 [HuRI, IntAct; PMID 25416956, 32296183]; PTN [HPRD, Lit-BM-17, SPIKE; PMID 16169070, 21988832, 16713569]; RPN1 [HuRI, IntAct; PMID 25416956, 31515488, 32296183]; SDC4 [HuRI, IntAct; PMID 25416956, 32296183]; SERPINE1 [HuRI, IntAct; PMID 25416956, 32296183]; SGCA [HINT, HuRI, IntAct; PMID 25910212, 26871637, 21516116, 25416956, 32296183]; SGTA [HINT, HPRD, HuRI, IntAct; PMID 18759457, 23142665, 25415308, 9557704, 25036637, 32296183]; SGTB [HuRI, IntAct; PMID 32296183]; SLPI [HuRI, IntAct; PMID 25416956, 32296183]; SMIM5 [HuRI, IntAct; PMID 32296183]; SPP1 [HINT, HPRD, IntAct, Lit-BM-17, SPIKE; PMID 22779921, 25910212, 16189514, 21988832, 25416956, 16713569]; SPPL2A [HuRI, IntAct, SPIKE; PMID 16189514, 25416956, 32296183]; SRGN [HPRD, HuRI, IntAct, SPIKE; PMID 16189514, 25416956, 32296183, 16713569]; SYT11 [HuRI, IntAct; PMID 21516116, 25416956, 32296183]; SYT4 [HPRD, HuRI, IntAct, SPIKE; PMID 16189514, 25416956, 32296183]; TFRC [HuRI, IntAct; PMID 25416956, 32296183]; TMEM174 [HuRI, IntAct; PMID 25416956, 32296183]; TMPO [HPRD, KEGG, SPIKE; PMID 2158125, 16713569]; TMPO [HPRD, KEGG, SPIKE; PMID 2158125, 16713569]; TNFRSF13B [HINT, HuRI, IntAct; PMID 25910212, 32296183]; TTMP [HuRI, IntAct; PMID 25416956, 32296183]; ZG16 [HuRI, IntAct, SPIKE; PMID 16189514, 25416956, 32296183]

Intercellular roles and location: intracellular